MNXR137453: N-formyltyrosine oxidase

Reaction: N,N-bisformyl-dityrosine (MNXM12328) + NADP(+) (MNXM5) = 2 N-formyl-L-tyrosine (MNXM63755) + NADPH (MNXM738702)
Not balanced or not checked.
Compounds:
- N,N-bisformyl-dityrosine (MNXM12328; seedM:cpd16877)
- NADP(+) (MNXM5; chebi:58349), C21H25N7O17P3, charge -3, SMILES NC(=O)C1=CC=C[N+]([C@@H]2O[C@H](COP(=O)([O-])OP(=O)([O-])OC[C@H]3O[C@@H](N4C=NC5=C4N=CN=C5N)[C@H](OP(=O)([O-])[O-])[C@@H]3O)[C@@H](O)[C@H]2O)=C1
- N-formyl-L-tyrosine (MNXM63755; chebi:50603), C10H11NO4, charge 0, SMILES O=CN[C@@H](CC1=CC=C(O)C=C1)C(=O)O
- NADPH (MNXM738702; chebi:57783), C21H26N7O17P3, charge -4, SMILES NC(=O)C1=CN([C@@H]2O[C@H](COP(=O)([O-])OP(=O)([O-])OC[C@H]3O[C@@H](N4C=NC5=C4N=CN=C5N)[C@H](OP(=O)([O-])[O-])[C@@H]3O)[C@@H](O)[C@H]2O)C=CC1

The same reaction in each source database:
- ModelSEED rxn13363 (N-formyltyrosine oxidase; NFTYROX): NADPH + H+ + 2 N-Formyl-L-tyrosine = NADP + N,N-bisformyl-dityrosine
